Compound: Protein L-citrulline
KEGG compound C03022

Properties
* Formula: C7H12N4O3R2

Reactions
* Protein-L-arginine + H2O <=> Protein L-citrulline + Ammonia (R02621, EC 3.5.3.15)

Comment
* Generic compound in reaction hierarchy

Cross-references
* PubChem: 5928
